Organism: Homo sapiens
Source: DisGeNet, disease

Members (7):
1. IGF1, MAT1A, MBP, MOG, PMP22, SIRT1, TP53

Category: Clinically Isolated Syndrome, CNS Demyelinating